Pathway figure: Serum Metabolomic Analysis of Chronic Drug-Induced Liver Injury With or Without Cirrhosis
Paper: Serum Metabolomic Analysis of Chronic Drug-Induced Liver Injury With or Without Cirrhosis. Shuai-shuai Chen, et al. Front Med (Lausanne). 2021;8:640799. PMC8039323, F4

Caption: Metabolic pathway alterations involved in chronic DILI with cirrhosis.
